EC 5.4.3.9: glutamate 2,3-aminomutase

Class: Isomerases (EC 5.-.-.-) > Intramolecular transferases (EC 5.4.-.-) > Transferring amino groups (EC 5.4.3.-)
Reaction catalysed:
- L-glutamate = 3-aminopentanedioate
Rhea reactions: L-glutamate = 3-aminopentanedioate (RHEA:34239)
Comments:
- This enzyme is a member of the 'AdoMet radical' (radical SAM) family.
- It contains pyridoxal phosphate and a [4Fe-4S] cluster, which is coordinated by 3 cysteines and binds an exchangeable S-adenosyl-L-methionine molecule.
- During the reaction cycle, the AdoMet forms a 5'-deoxyadenosyl radical, which is regenerated at the end of the reaction.
Cofactors recorded on its proteins: pyridoxal 5'-phosphate (1), [4Fe-4S] cluster (1)

Swiss-Prot proteins (1 in 1 organisms):
- Clostridioides difficile (strain 630) (Peptoclostridium difficile): eam (Q185C5)
